MNXR148758: 3-beta-D-Galactosyl-1,2-diacylglycerol:mono-beta-D-galactosylglycerol acyltransferase

Reaction: acyl1->6Galbeta1->3acyl2Gro (MNXM729818) + Galbeta1->3acyl1Gro (MNXM730720) = 2 MGDG (MNXM741363)
Not balanced or not checked.
Compounds:
- acyl1->6Galbeta1->3acyl2Gro (MNXM729818; seedM:cpd12814), C12H15O11*3, charge 0, SMILES [*]C(=O)OC[C@H](CO[C@@H]1O[C@H](COC([*])=O)[C@H](O)[C@H](O)[C@H]1O)OC([*])=O
- Galbeta1->3acyl1Gro (MNXM730720; seedM:cpd02647), C10H17O9*, charge 0, SMILES [*]C(=O)O[C@H](CO)CO[C@@H]1O[C@H](CO)[C@H](O)[C@H](O)[C@H]1O
- MGDG (MNXM741363; seedM:cpd12371), C11H16O10*2, charge 0, SMILES [*]C(=O)OC[C@H](CO[C@@H]1O[C@H](CO)[C@H](O)[C@H](O)[C@H]1O)OC([*])=O
EC numbers: 2.3.1.134 (galactolipid O-acyltransferase)

The same reaction in each source database:
- ModelSEED rxn06704 (3-beta-D-Galactosyl-1,2-diacylglycerol:mono-beta-D-galactosylglycerol acyltransferase; 3-beta-D-Galactosyl-1,2-diacylglycerol:mono-beta-D-; R04474; galactosylglycerol acyltransferase): 2 MGDG = Galbeta1->3acyl1Gro + acyl1->6Galbeta1->3acyl2Gro
